Protein lipoylation via endogenous pathway in Halalkalibacterium halodurans (strain ATCC BAA-125 / DSM 18197 / FERM 7344 / JCM 9153 / C-125) (Bacillus halodurans)

Class: Protein modification

Sub-pathway: protein N(6)-(lipoyl)lysine from octanoyl-[acyl-carrier-protein]
Member: Lipoyl synthase, gene lipA (BH3435), UniProt Q9K7C9, EC 2.8.1.8
  [[Fe-S] cluster scaffold protein carrying a second [4Fe-4S](2+) cluster] + N(6)-octanoyl-L-lysyl-[protein] + 2 oxidized [2Fe-2S]-[ferredoxin] + 2 S-adenosyl-L-methionine + 4 H(+) = [[Fe-S] cluster scaffold protein] + N(6)-[(R)-dihydrolipoyl]-L-lysyl-[protein] + 4 Fe(3+) + 2 hydrogen sulfide + 2 5'-deoxyadenosine + 2 L-methionine + 2 reduced [2Fe-2S]-[ferredoxin] [RHEA:16585]
  Cofactors: [4Fe-4S] cluster
  Location: Cytoplasm
  Evidence for the pathway: by sequence model
Member: Octanoyl-[GcvH]:protein N-octanoyltransferase, gene lipL (BH3822), UniProt Q9K6A7, EC 2.3.1.204
  N(6)-octanoyl-L-lysyl-[glycine-cleavage complex H protein] + L-lysyl-[lipoyl-carrier protein] = N(6)-octanoyl-L-lysyl-[lipoyl-carrier protein] + L-lysyl-[glycine-cleavage complex H protein] [RHEA:20213]
  Evidence for the pathway: by sequence model
Member: Octanoyltransferase LipM, gene lipM (BH2812), UniProt Q9K938, EC 2.3.1.181
  octanoyl-[ACP] + L-lysyl-[protein] = N(6)-octanoyl-L-lysyl-[protein] + holo-[ACP] + H(+) [RHEA:17665]
  Evidence for the pathway: by sequence model
